penicillin K biosynthesis (MetaCyc pathway; reactions matched in BKMS-react)

1. octanoyl-CoA + isopenicillin N + H2O = H+ + coenzyme A + penicillin K + L-2-aminoadipate
   enzyme: isopenicillin-N N-acyltransferase (EC 2.3.1.164)
   note: natural substrates
   ids: MetaCyc RXN-8809
Gene names in square brackets are Swiss-Prot proteins with that EC number.